# Temuterkib (USAN)
KEGG drug D12059

[Properties]
- Formula: C22H27N7O2S
- Exact mass: 453.1947
- Mol weight: 453.56

[Efficacy]
- Antineoplastic, Extracellular signal-regulated kinase inhibitor

[Targets]
- ERK

[Pathways of the targets]
- MAPK signaling pathway (hsa04010)
- Ras signaling pathway (hsa04014)
- Pathways in cancer (hsa05200)

[Classification]
- Target-based classification of drugs > Protein kinases > Serine/threonine kinases > CMGC group > ERK

[Comment]
- Chemical structure group: DG03154

[Cross-references]
- CAS: 1951483-29-6
- PubChem: 497620472
- PDB-CCD: KE8[PDBj]
